hsa-miR-302c-5p
Homo sapiens, DIANA-TarBase

Experimentally supported targets (40):
AHNAK AKIRIN1 ATP2B1 BACH1 CCL2 COL5A1 CTDSPL2 CXCL8 DAAM1 DDX3X DDX3Y FAM168A FSTL1 G3BP1 GPR107 HLA-E HSPA9 HSPH1 IREB2 IRF2BPL KLF11 KLHL8 LAMTOR5 LIN7C MARCHF6
MGA MIER3 MKLN1 NUCKS1 PRRC2B PSMD10 RAB23 RNF168 SF3B1 SRRM2 TFPI2 TFRC USP28 ZBTB38 ZNFX1
